Curated chemical-gene interactions, Comparative Toxicogenomics Database
Organism: Xenopus laevis

The compound results in decreased activity of protein:
- ALDH1A1 (PMID 16603817)

Compound: Magnesium (MeSH D008274)
